Changes in subcellular localization of Ras upon S-nitrosylation
Regulation of Ras Signaling by S-Nitrosylation. Sónia Simão, et al. Antioxidants (Basel). 2023 Aug;12(8). PMC10451275, F3

Changes in subcellular localization of Ras upon S-nitrosylation. (A) S-Nitrosylation of the cytoplasmatic H-Ras by CysNO inhibits the integration of the protein into the plasma membrane, resulting in an enhancement of the GTPase activity. S-Nitrosylation of the membrane-anchored H-Ras by CysNO diminishes the rate of GTP hydrolysis, in a model of membrane system [44]. (B) In hypoxic conditions (high NO levels simulated by SNP exposure), Ras is S-nitrosylated with the consequent translocation of the protein from the plasma membrane to the cytoplasm in PC12 cells. In these conditions, a shift from the Ras/ERK signaling pathway to the PI3K/HIF-1-alpha pathway occurred. In normoxic conditions, H-Ras remains associated with the plasma membrane [40,57]. (C) Parallel S-nitrosylation of both Src kinase and H-Ras in HeLa cells by means of GSNO. S-Nitrosylation activates the membrane-bound H-Ras with the subsequent stimulation of the ERK1/2 MAPK pathway. S-Nitrosylation of Src phosphorylates PLC-γ, ensuing the synthesis of DAG and an increased intracellular Ca2+. The translocation of H-Ras from the cytoplasm to the Golgi occurs, where H-Ras is activated, which further contributes to the phosphorylation of ERK1/2 [41]. (D) Activation of the bradykin-receptor/Akt signaling results in eNOS-derived NO production. This translates into S-nitrosylation of the membrane-bound H-Ras and stimulation of the ERK1/2 pathway, in HUVEC cells. In these conditions, the Golgi-associated H-Ras will not be activated [41]. (E) Activation of Golgi-associated N-Ras by eNOS-derived NO, following T cell receptor stimulation in T-cells [42,58]. AKT: protein kinase B (PKB), BK: bradykinin, BK-R: bradykinin receptor, CysNO: S-nitrosocysteine, DAG: diacylglycerol, eNOS: endothelial nitric oxide synthase, ERK1/2: extracellular signal-related kinases 1 and 2, GDP: guanosine diphosphate, GSNO: S-nitrosoglutathione, GTP: guanosine triphosphate, HIF1a: hypoxia inducible factor 1 subunit alpha, NO: nitric oxide, PI3K: phosphoinositide-3 kinase, PLC: phospholipase C, SNP: sodium nitroprusside, Src: non-receptor protein–tyrosine kinase (sarcoma), TCR: T cell receptor. Arrows (→) in the figure means activation and red crosses (×) means blockade

Text mining of the figure suggests these Homo sapiens genes: HRAS, HIF1A, SRC
